Regulon: glrR regulon
Species: Escherichia coli str. K-12 substr. MG1655
Database: Abasy Atlas
Regulator gene: b2554, DNA-binding transcriptional activator GlrR

Activated targets (6):
- b4441, ncRNA: strong evidence
- rpoE (b2573), RNA polymerase, sigma 24 (sigma E) factor: strong evidence
- rseB (b2571): strong evidence
- rseC (b2570), SoxR and σE factor regulatory protein RseC: strong evidence
- rseA (b2572), anti-sigma factor: strong evidence
- rseD, rpoE leader peptide: strong evidence
